EC 1.3.5.1: succinate dehydrogenase (BRENDA) (part 11 of 12)

Moosavi, B.; Zhu, X.; Yang, W.; Yang, G. Genetic, epigenetic and biochemical regulation of succinate dehydrogenase function (2020), Biol. Chem., 401, 319-330 .
Organisms: Brassica sp., Caenorhabditis elegans, Mus musculus, Mycobacterium tuberculosis, Neisseria meningitidis, Rattus norvegicus, Staphylococcus aureus, Thermus thermophilus, Escherichia coli, Homo sapiens, Saccharomyces cerevisiae
Function: physiological function (succinate dehydrogenase (SDH), complex II or succinate:quinone oxidoreductase (SQR) is a crucial enzyme involved in both tricarboxylic acid cycle and oxidative phosphorylation, the two primary metabolic pathways for generating ATP. Enzyme regulation can occur via transcription factors, posttranscriptional regulators and modifiers, e.g. through phosphorylation, deacetylation, succinylation, propionylation, or direct effection, overview. In bacteria alteration of SDH expression by aerobiosis/anaerobiosis and various carbon sources is also implemented through transcriptional regulation. In this case fnr and arcA gene products both act to repress SDHC expression in response to oxygen. In Neisseria meningitides low iron condition leads to high expression of NrrF. The latter is an sRNA that targets sdhCDAB transcript and promotes its degradation with the assistance of Hfq chaperone. The concentration of iron is sensed by Fur which represses the genes responsible for iron uptake with the assistance of ferrous iron as a corepressor) [Neisseria meningitidis]; physiological function (succinate dehydrogenase (SDH), complex II or succinate:quinone oxidoreductase (SQR) is a crucial enzyme involved in both tricarboxylic acid cycle and oxidative phosphorylation, the two primary metabolic pathways for generating ATP. Enzyme regulation can occur via transcription factors, posttranscriptional regulators and modifiers, e.g. through phosphorylation, deacetylation, succinylation, propionylation, or direct effection, overview. In bacteria alteration of SDH expression by aerobiosis/anaerobiosis and various carbon sources is also implemented through transcriptional regulation. In this case, fnr and arcA gene products both act to repress SDHC expression in response to oxygen) [Thermus thermophilus]; physiological function (succinate dehydrogenase (SDH), complex II or succinate:quinone oxidoreductase (SQR) is a crucial enzyme involved in both tricarboxylic acid cycle and oxidative phosphorylation, the two primary metabolic pathways for generating ATP. Enzyme regulation can occur via transcription factors, posttranscriptional regulators and modifiers, e.g. through phosphorylation, deacetylation, succinylation, propionylation, or direct effection, overview. In yeast, glucose represses the transcription of SDH2 (SDHB homologue) by a mechanism in which the upstream promoter sequence of SDHB containing four regulatory elements is shown to interact with the HAP2/3/4 transcription activator complex. Maximum expression of SDH1 (SDHA homologue) and SDH3 (SDHC homologue) require the same transcription activator. Accordingly, the expression of SDH1 and SDH3 is enhanced 5 times more strongly on galactose than on glucose. Likewise, an increase in the abundance of SDH4 (SDHD homologue) mRNA observed in media containing galactose rather than glucose. Therefore it seems that the same transcription activator complex regulates the transcription of all 4 genes encoding subunits of SDH. The 5'-untranslated region (5' UTR) of the SDH2 mRNA contains a major determinant which controls its differential turnover in media containing glycerol versus glucose. Furthermore, the 5' exonuclease encoded by the XRN1 gene is necessary for the rapid degradation of the SDH1 and SDH2 mRNAs in the presence of glucose) [Saccharomyces cerevisiae]; physiological function (succinate dehydrogenase (SDH), complex II or succinate:quinone oxidoreductase (SQR) is a crucial enzyme involved in both tricarboxylic acid cycle and oxidative phosphorylation, the two primary metabolic pathways for generating ATP. SDH function is tailored in different cell types to meet the energy demands, SDH function is differently regulated in distinct cell types. Enzyme regulation can occur via transcription factors, post-transcriptional regulators and modifiers, e.g. through phosphorylation, deacetylation, succinylation, propionylation, or direct effection, overview. In Brassica hexaploids transcriptions of SDH genes are activated by long non-coding RNAs possibly to stimulate energy production via TCA cycle) [Brassica sp.]
Function: physiological function (succinate dehydrogenase (SDH), complex II or succinate:quinone oxidoreductase (SQR) is a crucial enzyme involved in both tricarboxylic acid cycle and oxidative phosphorylation, the two primary metabolic pathways for generating ATP. SDH function is tailored in different cell types to meet the energy demands, SDH function is differently regulated in distinct cell types. Enzyme regulation can occur via transcription factors, post-transcriptional regulators and modifiers, e.g. through phosphorylation, deacetylation, succinylation, propionylation, or direct effection, overview. In human cells, the nuclear respiratory factor-1 (NRF-1) initially is the primary transcriptional regulator of mitochondrial biogenesis. NRF-1 also induces SDH expression through binding to the gene promoters of SDHA and SDHD in the aerobic cardiomyocyte. Low levels of NFR-1 downregulate SDHA and thereby SDH complex expression. This stabilizes HIF-1 and promotes its nuclear translocation and high expression of glucose transporters and heme oxygenase-1. Transcription of the genes encoding SDH subunits (particularly SDHB) of human myoblast cells requires NRF-1 and NRF-2 transcription factors. Certain levels of desuccinylase SIRT5 are required for physiological activity of SDH and any imbalance i.e. either too low or too high levels, may influence SDH activity. Direct effectors are either deactivators such as oxaloacetate or activators such as substrates, anions, reduced quinone, ATP, and reduction. The interaction between SDH and oxaloacetate renders the enzyme inactive, while the interaction between the activator and enzyme prevent such interaction with oxaloacetate) [Homo sapiens]; physiological function (succinate dehydrogenase (SDH), complex II or succinate:quinone oxidoreductase (SQR) is a crucial enzyme involved in both tricarboxylic acid cycle and oxidative phosphorylation, the two primary metabolic pathways for generating ATP. SDH function is tailored in different cell types to meet the energy demands, SDH function is differently regulated in distinct cell types. Enzyme regulation can occur via transcription factors, posttranscriptional regulators and modifiers, e.g. through phosphorylation, deacetylation, succinylation, propionylation, or direct effection, overview) [Mus musculus, Rattus norvegicus, Caenorhabditis elegans]
Expression: down-regulated (fnr and arcA gene products both act to repress SDHC expression in response to oxygen. The EIICBGlc protein (the ptsG gene product) is a crucial mediator of the repression of the sdhCDAB operon in the presence of glucose. It acts via the transcription factor crp, which directly regulates expression of the sdhCDAB operon. The glucose repression of this operon occurs in a cAMP-dependent manner) [Escherichia coli]; down-regulated (in Neisseria meningitides low iron condition leads to high expression of NrrF. The latter is an sRNA that targets sdhCDAB transcript and promotes its degradation with the assistance of Hfq chaperone. The concentration of iron is sensed by Fur which represses the genes responsible for iron uptake with the assistance of ferrous iron as a corepressor) [Neisseria meningitidis]; down-regulated (low levels of NFR-1 downregulate SDHA and thereby SDH complex expression. This stabilizes HIF-1 and promotes its nuclear translocation and high expression of glucose transporters and heme oxygenase-1. Deacetylation also occurs in histones by histone deacetylases (HDACs). The inhibition of class I HDACs results in higher expression of SDH and promotion of oxidative phosphorylation in skeletal muscles and adipose tissues. Chidamide, a histone deacetylase inhibitor increases SDHA expression) [Homo sapiens]; up-regulated (in Brassica hexaploids transcriptions of SDH genes are activated by long non-coding RNAs possibly to stimulate energy production via TCA cycle) [Brassica sp.]; up-regulated (in yeast, glucose represses the transcription of SDH2 (SDHB homologue) by a mechanism in which the upstream promoter sequence of SDHB, containing four regulatory elements, is shown to interact with the HAP2/3/4 transcription activator complex. Maximum expression of SDH1 (SDHA homologue) and SDH3 (SDHC homologue) require the same transcription activator. Accordingly, the expression of SDH1 and SDH3 is enhanced 5 times more strongly on galactose than on glucose. Likewise, an increase in the abundance of SDH4 (SDHD homologue) mRNA observed in media containing galactose rather than glucose. Therefore it seems that the same transcription activator complex regulates the transcription of all 4 genes encoding subunits of SDH) [Saccharomyces cerevisiae]; up-regulated (the nuclear respiratory factor-1 (NRF-1) induces SDH expression through binding to the gene promoters of SDHA and SDHD in the aerobic cardiomyocyte) [Homo sapiens]
Localisation: mitochondrion [Mus musculus, Rattus norvegicus, Homo sapiens]
Source tissue: cardiac muscle fiber [Homo sapiens]; myoblast [Homo sapiens]
Post-translational modification: acetylation (deacetylation modification of SDHA by SIRT3 (which is reversible by acetylation) increases the activity of SDH complex in mice and human chronic myelogenous leukemia cell lines (K562). SIRT3 is a member of the sirtuin family of NADP-dependent deacetylases in mitochondria which catalyses the deacetylation of various metabolic enzymes and components of oxidative phosphorylation including SDHA subunit. In line with this, acetylating compounds, in vitro, reduced the activity of SDH. Acetylation of the hydrophilic surface of SDHA may govern entrance of the substrate into the active site of the enzyme) [Mus musculus]; acetylation (deacetylation modification of SDHA by SIRT3 (which is reversible by acetylation) increases the activity of SDH complex in mice and human chronic myelogenous leukemia cell lines (K562). SIRT3 is a member of the sirtuin family of NADP-dependent deacetylases in mitochondria which catalyses the deacetylation of various metabolic enzymes and components of oxidative phosphorylation including SDHA subunit. In line with this, acetylating compounds, in vitro, reduced the activity of SDH. Acetylation of the hydrophilic surface of SDHA may govern entrance of the substrate into the active site of the enzyme. Deacetylation also occurs in histones by histone deacetylases (HDACs). The inhibition of class I HDACs results in higher expression of SDH and promotion of oxidative phosphorylation in skeletal muscles and adipose tissues. Accordingly, class I HDACs cause mitochondrial dysfunction by deregulation of complex I and II (SDH) in cardiomyocyte. Chidamide, a histone deacetylase inhibitor increases SDHA expression, which might have a therapeutic value, as a tumor suppressor, in multiple myeloma patients) [Homo sapiens]; acetylation (the minor overlap observed between lysine propionylation and acetylation sites in 67 proteins that were both acetylated and propionylated suggests that the two acylation reactions are most likely regulated independently by distinct enzymes and are possibly involved in different functions) [Thermus thermophilus]; acylation (the posttranslational modification is reported to occur in SDHA subunit of Thermus thermophilus. The minor overlap observed between lysine propionylation and acetylation sites in 67 proteins that are both acetylated and propionylated suggests that the two acylation reactions are most likely regulated independently by distinct enzymes and are possibly involved in different functions) [Thermus thermophilus]; posttranslational modifications regulate SDH levels by 4 means: phosphorylation, deacetylation, succinylation and propionylation [Staphylococcus aureus, Mus musculus, Thermus thermophilus, Rattus norvegicus, Neisseria meningitidis, Caenorhabditis elegans, Mycobacterium tuberculosis, Brassica sp., Escherichia coli, Homo sapiens, Saccharomyces cerevisiae]; phosphoprotein (FGR tyrosine kinase is one of the kinases that target SDHA at positions Y535 and Y596 (of rat sequence). ROS mediates the activation of FGR tyrosine kinase which phosphorylates SDHA at Y604 and that this function of FGR is required for the adjustment of metabolism under various conditions such as nutrient restriction, hypoxia/reoxygenation, and T-cell activation. This regulation together with the function of phagosomal NADPH oxidase (a source of ROS generation) seems to be essential for the activation of anti-bacterial response in macrophages through committing complex I and II (SDH) to respiration rather than their assembly. Additional to FGR, c-Src is another mitochondrial tyrosine kinase which targets both NDUFV2 (NADH dehydrogenase [ubiquinone] flavoprotein 2) at Tyr193 of respiratory complex I and SDHA at Tyr215 of complex II. NDUFV2 phosphorylation is required for NADH dehydrogenase activity, which affects both respiration and cellular ATP content. SDHA phosphorylation, on the other hand, does not alter the enzyme activity but disconcerts electron transfer resulting in the generation of reactive oxygen species. The T98G cell line and the primary neurons expressing the mutants at the corresponding Tyr residues loose viability. These observations thus propound that the mitochondrial c-Src modulates oxidative phosphorylation by phosphorylating two respiratory components and that c-Src activity is essential for cell viability. Dephosphorylation of SDHA is exemplified by PTEN-like mitochondrial phosphatase-1 (PTPMT1), an enzyme which dephosphorylates phosphatidylglycerol phosphate (in cardiolipin biogenesis pathway) and SDHA. Inhibition of PTPMT1 leads to enhanced phosphorylation and activation of SDH and consequently lower glucose concentration. Increased SDH activity lowers glucose levels by at least two mechanisms, by inducing glucose uptake and by boosting the rate of glucose utilization. Collectively these results suggest that PTPMT1 is a major coordinator of glucose utilization by mitochondria) [Rattus norvegicus]
Post-translational modification: phosphoprotein (ROS mediates the activation of FGR tyrosine kinase which phosphorylates SDHA at Y604 and that this function of FGR is required for the adjustment of metabolism under various conditions such as nutrient restriction, hypoxia/reoxygenation, and T-cell activation. This regulation together with the function of phagosomal NADPH oxidase (a source of ROS generation) seems to be essential for the activation of anti-bacterial response in macrophages through committing complex I and II (SDH) to respiration rather than their assembly. Additional to FGR, c-Src is another mitochondrial tyrosine kinase which targets both NDUFV2 (NADH dehydrogenase [ubiquinone] flavoprotein 2) at Tyr193 of respiratory complex I and SDHA at Tyr215 of complex II. NDUFV2 phosphorylation is required for NADH dehydrogenase activity, which affects both respiration and cellular ATP content. SDHA phosphorylation, on the other hand, does not alter the enzyme activity but disconcerts electron transfer resulting in the generation of reactive oxygen species. The T98G cell line and the primary neurons expressing the mutants at the corresponding Tyr residues loose viability. These observations thus propound that the mitochondrial c-Src modulates oxidative phosphorylation by phosphorylating two respiratory components and that c-Src activity is essential for cell viability. Dephosphorylation of SDHA is exemplified by PTEN-like mitochondrial phosphatase-1 (PTPMT1), an enzyme which dephosphorylates phosphatidylglycerol phosphate (in cardiolipin biogenesis pathway) and SDHA. Inhibition of PTPMT1 leads to enhanced phosphorylation and activation of SDH and consequently lower glucose concentration. Increased SDH activity lowers glucose levels by at least two mechanisms, by inducing glucose uptake and by boosting the rate of glucose utilization. Collectively these results suggest that PTPMT1 is a major coordinator of glucose utilization by mitochondria) [Homo sapiens]; succinylation (the posttranslational modification converts the cationic lysine side chain to an anion with diverse implications for protein structure and function. Systematic profiling of the mammalian succinylome, identifies SDHA and SDHB as two succinylated proteins. Most of the succinylation sites identified across the succinylome have no overlap with acetylation sites, suggesting differential regulation of succinylation and acetylation) [Homo sapiens]
Names used: complex II [Staphylococcus aureus, Mus musculus, Thermus thermophilus, Rattus norvegicus, Neisseria meningitidis, Caenorhabditis elegans, Mycobacterium tuberculosis, Brassica sp., Escherichia coli, Homo sapiens, Saccharomyces cerevisiae]; SDH [Staphylococcus aureus, Mus musculus, Thermus thermophilus, Rattus norvegicus, Neisseria meningitidis, Caenorhabditis elegans, Mycobacterium tuberculosis, Brassica sp., Escherichia coli, Homo sapiens, Saccharomyces cerevisiae]; SDH1 [Saccharomyces cerevisiae]; SDH2 [Saccharomyces cerevisiae]; SDH3 [Saccharomyces cerevisiae]; SDH4 [Saccharomyces cerevisiae]; SdhA [Mus musculus, Rattus norvegicus, Escherichia coli, Homo sapiens]; SDHB [Mus musculus, Rattus norvegicus, Escherichia coli, Homo sapiens]; SdhC [Mus musculus, Rattus norvegicus, Homo sapiens]; SdhD [Mus musculus, Rattus norvegicus, Homo sapiens]; SQR [Staphylococcus aureus, Mus musculus, Thermus thermophilus, Rattus norvegicus, Neisseria meningitidis, Caenorhabditis elegans, Mycobacterium tuberculosis, Brassica sp., Escherichia coli, Homo sapiens, Saccharomyces cerevisiae]; succinate dehydrogenase [Staphylococcus aureus, Mus musculus, Thermus thermophilus, Rattus norvegicus, Neisseria meningitidis, Caenorhabditis elegans, Mycobacterium tuberculosis, Brassica sp., Escherichia coli, Homo sapiens, Saccharomyces cerevisiae]; succinate:quinone oxidoreductase [Staphylococcus aureus, Mus musculus, Thermus thermophilus, Rattus norvegicus, Neisseria meningitidis, Caenorhabditis elegans, Mycobacterium tuberculosis, Brassica sp., Escherichia coli, Homo sapiens, Saccharomyces cerevisiae]

Fedotcheva, N.; Kondrashova, M.; Litvinova, E.; Zakharchenko, M.; Khunderyakova, N.; Beloborodova, N. Modulation of the activity of succinate dehydrogenase by acetylation with chemicals, drugs, and microbial metabolites (2018), Biophysics, 63, 743-750 .
Organisms: Rattus norvegicus, Rattus norvegicus Wistar
Protein: Sdha (Q920L2) [Rattus norvegicus, Rattus norvegicus Wistar]
Natural substrates and products: succinate + a quinone -> fumarate + a quinol [Rattus norvegicus, Rattus norvegicus Wistar]
Substrates and products: determination of the activity of succinate dehydrogenase by 3-(4,5-dimethylthiazole-2-yl)-2,5-diphenyl-tetrazolium bromide reduction and by reduction of electron acceptor dichlorophenolindophenol (DCPIP) [Rattus norvegicus, Rattus norvegicus Wistar]; succinate + ubiquinone -> fumarate + ubiquinol [Rattus norvegicus, Rattus norvegicus Wistar]
Cofactors: FAD [Rattus norvegicus]
Inhibitors (-): Acetylsalicylic acid [Rattus norvegicus]; malonate (a specific inhibitor of SDH) [Rattus norvegicus]; inhibitory effects of acetylating and deacetylating compounds on the activity of succinate dehydrogenase, as well as effects on the membrane potential and calcium retention capacity of the isolated liver mitochondria, and determination of the possible sites of the enzyme inhibition by the acetylating compounds, overview. Acetylsalicylic acid is the most effective inhibitor of SDH. The inhibition of the enzyme is due to the acetylation of the site binding alpha-ketoglutarate, and it is partially eliminated or prevented by pre-incubation of the mitochondria with nicotinamide adenine dinucleotide, a cofactor for deacetylation, and with polyamine spermidine, an acceptor of acetyl groups. Malonate and thenoyltrifluoroacetate (TTFA), which are specific inhibitors of SDH, as well as the intermediate carrier of electrons phenazine methosulfate (PMS), are used to identify the possible sites of action of these compounds. The influence of NAD, as a cofactor in deacetylation, and polyamine spermidine, as a possible activator of deacetylation, on the modulation of the activity of SDH by acetylating compounds is investigated. PMS prevents the inhibition of SDH caused by TTFA and has no effect on the inhibition induced by malonate. PMS almost completely prevents the inhibition induced by the tested compounds, as does NAD [Rattus norvegicus]; N-acetylcysteine [Rattus norvegicus]; N-Acetylimidazole [Rattus norvegicus]; phenylacetate (unlike N-acetylimidazole and acetylsalicylic acid, phenylacetate is not a donor of acetyl groups. It can be assumed that its effect on SDH may be due to both the activation of acetylation and direct interaction with the enzyme) [Rattus norvegicus]; thenoyltrifluoroacetate (TTFA, a specific inhibitor of SDH) [Rattus norvegicus]
Function: physiological function (acetylation can participate in the modulation of the enzymatic activity of SDH, a key enzyme of the tricarboxylic acid cycle, along with the well-known mechanisms of inhibition by oxaloacetic acid, oxidative stress, or mutations in enzyme subunits, in maintaining the energy supply, membrane potential, and other functions of mitochondria) [Rattus norvegicus]
Localisation: mitochondrion [Rattus norvegicus]
Source tissue: liver (from male rats) [Rattus norvegicus]
pH optimum: 7.4 (assay at) [Rattus norvegicus]
Temperature optimum: 22 °C (assay at room temperature) [Rattus norvegicus]
Names used: succinate dehydrogenase [Rattus norvegicus]

Moosavi, B.; Berry, E.; Zhu, X.; Yang, W.; Yang, G. The assembly of succinate dehydrogenase a key enzyme in bioenergetics (2019), Cell. Mol. Life Sci., 76, 4023-4042 .
Organisms: Homo sapiens, Saccharomyces cerevisiae
Protein: SDHA (P31040), SDHB (P21912), SDHC (Q99643), SDHD (O14521) (proteins SDHA, SDHB, SDHC, and SDHD) [Homo sapiens]; SDH1 (Q00711), SDH2 (P21801), SDH3 (P33421), SDH4 (P37298) (proteins SDH1, SDH2, SDH3, and SDH4) [Saccharomyces cerevisiae]
Natural substrates and products: succinate + a quinone -> fumarate + a quinol [Saccharomyces cerevisiae]; succinate + ubiquinone -> fumarate + ubiquinol [Homo sapiens]
Cofactors: FAD (covalently bound in the SDHA subunit, for electrons travel from FAD in SDHA, via three Fe-S clusters in SDHB, to the quinone-binding site at the membrane interface. Significance of FAD covalent bond versus non-covalent bond. FAD is mandatory for enzyme activity. In yeast, a soluble, mitochondrial matrix protein named Sdh5 is required for the activation and flavination of Sdh1 (SDH flavoprotein subunit homologue) as well as for SDH-dependent respiration) [Saccharomyces cerevisiae]; FAD (covalently bound in the SDHA subunit, for electrons travel from FAD in SDHA, via three Fe-S clusters in SDHB, to the quinone-binding site at the membrane interface. Significance of FAD covalent bond versus non-covalent bond. FAD is mandatory for enzyme activity. Under aerobic conditions, the FAD moiety catalyzes succinate oxidation, upon which FAD is itself reduced to FADH2. Changes in redox potential prompt electrons to move from the reduced FADH2 through Fe-S clusters in SdhB to eventually reduce ubiquinone at the ubiquinone-binding site formed by SdhC and SdhD) [Homo sapiens]; Fe-S cluster (SDHB is an iron-sulfur cluster protein containing three Fe-S clusters) [Homo sapiens, Saccharomyces cerevisiae]; heme (SDHC and SDHD subunits are alpha-helical transmembrane proteins which ligate a single heme between them) [Homo sapiens, Saccharomyces cerevisiae]
Function: malfunction (the yeast cells lacking SDH5 gene can grow in fermentative mode (i.e. in glucose), but fail to grow in respiratory mode (e.g. in glycerol) which is an indication of a defective oxidative phosphorylation. This phenotype can be rescued by expression of SDH5. Other phenotypes of sdh5DELTA yeast cells include: substantially decreased levels of all four SDH subunits, impaired oxygen consumption (similar to the respiratory-deficient sdh1DELTA cells), respiration-related phenotypes of H2O2 hypersensitivity and reduced chronological life-span. Another phenotype is acetate hyper-excretion which is shared by four other TCA cycle mutants. A yeast strain lacking SDHAF1 homologue Sdh6 is OXPHOS incompetent. Transformation of this strain with YDR379C-A variants corresponding to the human mutant alleles do not recover OXPHOS growth, indicating that these mutations cause the disease. Yeast lacking SDHAF3 exhibits defective SDH activity and reduced levels of Sdh2) [Saccharomyces cerevisiae]; metabolism (succinate dehydrogenase (SDH) is one of the most important enzymes involved in the in three cellular processes: glycolysis, the tricarboxylic acid cycle (TCA cycle, Krebs cycle) and oxidative phosphorylation (OXPHOS). SDH, also known as complex II or succinate:ubiquinone oxidoreductase (SQR) is a unique enzyme in four ways: first, it is involved in both the TCA and OXPHOS in mitochondria. Second, all the genes for mitochondrial SDH are nuclear. Third, it is the only membrane-bound component of TCA cycle. Fourth, it is the smallest and the only complex of mitochondrial electron transport chain (ETC) which does not directly extrude protons. But it contributes to the proton gradient by supplying reducing equivalents resulting from succinate metabolism. The reducing equivalents are then transported through the ubiquinone pool thereby enabling proton extrusion by complex III and IV) [Saccharomyces cerevisiae]; metabolism (succinate dehydrogenase (SDH) is one of the most important enzymes involved in the three cellular processes: glycolysis, the tricarboxylic acid cycle (TCA cycle, Krebs cycle) and oxidative phosphorylation (OXPHOS). SDH, also known as complex II or succinate:ubiquinone oxidoreductase (SQR) is a unique enzyme in four ways: first, it is involved in both the TCA and OXPHOS in mitochondria. Second, all the genes for mitochondrial SDH are nuclear. Third, it is the only membrane-bound component of TCA cycle. Fourth, it is the smallest and the only complex of mitochondrial electron transport chain (ETC) which does not directly extrude protons. But it contributes to the proton gradient by supplying reducing equivalents resulting from succinate metabolism. The reducing equivalents are then transported through the ubiquinone pool thereby enabling proton extrusion by complex III and IV. Succinate is oxidized to fumarate in the TCA cycle by SDHA-B and the electrons derived are transported to ubiquinone (coenzyme Q) and then to complex III. The electrons along the way reduce FAD of SDHA subunit and move through Fe-S clusters in SDHB subunit and then reduce ubiquinone before transfer to complex III) [Homo sapiens]; SDH complex structure and assembly, detailed overview. Detailed analysis of some proteins that are required for the assembly of SDH e.g. Tcm62p, Flx1, Sdh6 (in yeast), SDH7 (in yeast), and Sdh5 (in yeast). Tcm62 most likely has a chaperone function for SDH, while Sdh5 plays a role in SDH1 flavination. The current model of complex II (succinate dehydrogenase) assembly: Sdh5 bound to Sdh1 facilitates flavination of Sdh1. Sdh5 is then released, while Sdh8 chaperone binds the flavinated Sdh1 to facilitate the dimerization of Sdh1 and Sdh2. Sdh6 and Sdh7 assist in either insertion or retention of [Fe-S] clusters within Sdh2. Sdh2 then forms a dimer with Sdh1, while Sdh6/Sdh7 and Sdh8 are released from Sdh2 and Sdh1, respectively. The dimer is subsequently integrated into the membrane where Sdh3-Sdh4 dimer containing a heme b is formed. There is not much information regarding the formation of Sdh3-Sdh4 dimer. Role of SDH2 in flavination. SDHAF3 together with SDHAF1 is asserted as factors required for maturation of Sdh2/SDHB [Saccharomyces cerevisiae]
Function: SDH complex structure and assembly, detailed overview. The SDHA subunit is a flavoprotein containing a covalently bound FAD cofactor and the binding site for dicarboxylates (e.g. succinate). SDHB is an iron-sulfur cluster protein containing three Fe-S clusters. SDHA and SDHB make up the catalytic domain. They extend out into the matrix and constitute the hydrophilic head. SDHC and SDHD subunits are alpha-helical transmembrane proteins which ligate a single heme between them. Detailed analysis of some proteins that are required for the assembly of SDH e.g. Tcm62p, Flx1, SDHAF1 or LYRM8, SDHAF3, and SDHAF2. Tcm62 most likely has a chaperone function for SDH. Role of SDHB in flavination. SDHAF3 together with SDHAF1 is asserted as factors required for maturation of Sdh2/SDHB [Homo sapiens]
Localisation: mitochondrial inner membrane (the catalytic domain (SDH1 and 2) is extrinsic on the matrix side, while the anchor subunits (SDH3 and 4) are intrinsic transmembrane proteins, allowing transfer of the electrons from succinate in the mitochondrial matrix to ubiquinone in the inner membrane) [Saccharomyces cerevisiae]; mitochondrial inner membrane (the catalytic domain (SDHA and B) is extrinsic on the matrix side, while the anchor subunits (SDHC and D) are intrinsic transmembrane proteins, allowing transfer of the electrons from succinate in the mitochondrial matrix to ubiquinone in the inner membrane) [Homo sapiens]; mitochondrion [Homo sapiens, Saccharomyces cerevisiae]
Subunits: SDH complex structure and assembly, detailed overview. Succinate dehydrogenase in eukaryotes is composed of four subunits SDH1-4 [Saccharomyces cerevisiae]; SDH complex structure and assembly, detailed overview. Succinate dehydrogenase in eukaryotes is composed of four subunits SDHA-D (human). The SDHA subunit is a flavoprotein containing a covalently bound FAD cofactor and the binding site for dicarboxylates (e.g. succinate). SDHB is an iron-sulfur cluster protein containing three Fe-S clusters. SDHA and SDHB make up the catalytic domain. They extend out into the matrix and constitute the hydrophilic head. SDHC and SDHD subunits are alpha-helical transmembrane proteins which ligate a single heme between them. SDHB is sandwiched between SDHA on the matrix side, and SDHC and SDHD in the membrane. These two transmembrane subunits thus form the hydrophobic anchor. A small patch of the anchor is exposed on the distal side, to the aqueous intermembrane space. Therefore, the structure of SDH can be divided into two main modules: SDHA and SDHB as the membrane extrinsic (soluble) domain, and SDHC and SDHD as the membrane domain. The interface between the catalytic head domain and the anchor subunits can be separated without the use of detergent, making the catalytic domain an extrinsic membrane protein [Homo sapiens]
Names used: complex II [Homo sapiens, Saccharomyces cerevisiae]; SDH [Homo sapiens, Saccharomyces cerevisiae]; SDH1 [Saccharomyces cerevisiae]; SDH2 [Saccharomyces cerevisiae]; SDH3 [Saccharomyces cerevisiae]; SDH4 [Saccharomyces cerevisiae]; SdhA [Homo sapiens]; SDHB [Homo sapiens]; SdhC [Homo sapiens]; SdhD [Homo sapiens]; SQR [Homo sapiens, Saccharomyces cerevisiae]; succinate dehydrogenase [Homo sapiens, Saccharomyces cerevisiae]; succinate:quinone oxidoreductase [Homo sapiens, Saccharomyces cerevisiae]

Starbird, C.A.; Maklashina, E.; Sharma, P.; Qualls-Histed, S.; Cecchini, G.; Iverson, T.M. Structural and biochemical analyses reveal insights into covalent flavinylation of the Escherichia coli Complex II homolog quinol fumarate reductase (2017), J. Biol. Chem., 292, 12921-12933 .
Organisms: Escherichia coli
Protein: frdA (P00363)
Natural substrates and products: succinate + menaquinone -> fumarate + menaquinol
Substrates and products: succinate + menaquinone <=> fumarate + menaquinol (QFR can also catalyze the reverse reaction, succinate oxidation, albeit with slower kinetics and poorer catalytic efficiency)
Cofactors: FAD (covalently attached FAD within the FrdA subunit, the SdhE assembly factor enhances covalent flavinylation of complex II homologues. Analysis of the mechanisms of covalent flavinylation of FrdA subunit, and propose of chemical mechanism of covalent flavinylation via a quinone-methide intermediate, overview. In Escherichia coli QFR, the flavin is covalently attached to the FrdA subunit via an 8x02 linkage to the N-epsilon of His44. This places the flavin isoalloxazine group at the interface of two domains, termed the flavin-binding domain and the capping domain. These domains can move with respect to each other, which may allow the catalytic subunit to close over the substrate-bound active site and protect the reaction intermediates from solvent. Quantitation of covalent flavinylation under aerobic and anaerobic growth conditions); the SdhE assembly factor binds directly to the FrdA subunit prior to assembly into the intact complex. The interaction involves a surface of SdhE containing a conserved RGXXE motif. SdhE is required for enzyme complex function, it promotes covalent flavinylation of FrdA subunit
Inhibitors (-): malonate; oxaloacetate
Function: evolution (enzyme QFR is a member of the complex II superfamily and is composed of FrdABCD subunits); physiological function (quinol:fumarate reductase (QFR, FrdABCD) catalyzes the interconversion of fumarate and succinate at a covalently attached FAD within the FrdA subunit. The SdhE assembly factor enhances covalent flavinylation of complex II homologues, mechanism, overview. QFR catalyzes the reduction of fumarate (kcat = 250/s) at this flavin-based active site during anaerobic respiration with fumarate as the terminal electron acceptor. In this process, the two electrons for fumarate reduction derived from the oxidation of menaquinol in the membrane and the two protons are likely transferred from solvent via a proton shuttle pathway consisting of the FrdA-E245, FrdA-R248, and FrdA-R287 side chains located on the capping domain. QFR can also catalyze the reverse reaction, succinate oxidation, albeit with slower kinetics (kcatx02= 30/s) and poorer catalytic efficiency)
Variants: D288N (site-directed mutagenesis, the FrdAD288N variant shows minimal residual fluorescence, suggesting covalent flavinylation is severely compromised); E245Q (site-directed mutagenesis, the mutant of FrdA shows almost complete absence of covalent flavinylation. Mutant crystal structure analysis, overview); H355S (site-directed mutagenesis, the mutant of FrdA shows almost complete absence of covalent flavinylation); circular dichroism spectroscopy of wild-type and variant FrdA subunits, measurement of flavin in wild-type and variant FrdA subunits and determination of the quantity of flavin covalently associated with FrdA, overview; R287K (site-directed mutagenesis, the mutant of FrdA shows almost complete absence of covalent flavinylation); R390K (site-directed mutagenesis, the mutant of FrdA shows almost complete absence of covalent flavinylation); R390Q (site-directed mutagenesis, the mutant of FrdA shows almost complete absence of covalent flavinylation)
Crystal structure: purified FrdA mutant E245Q, hanging-drop vapor diffusion method, mixing of 0.001 ml of 15 mg/ml protein in 25 mM Tris-HCl, pH 7.4, 1 mM EDTA, 0.02% C12E9, with 0.001 ml of reservoir solution containing 275mM sodium malonate, 19% PEG 6000, 100 mM sodium citrate, pH 4.0, 1 mM EDTA, and 0.001% dithiothreitol, and equilibration against 1 ml of reservoir solution, 20°C, X-ray diffraction structure determination and analysis at 4.25 A resolution
Cloning: operon FrdABCD, recombinant expression of wild-type and mutant FrdAs in Escherichia coli strain DW35, in which both the frd and sdh operons are disrupted via the insertion of a kanamycin gene
Purification: soluble recombinant enzyme mutant E245Q from Escherichia coli strain DW35 by anion exchange chromatography, ultrafitration, a second different step of anion exchange chromatography, followed by gel filtration
Names used: Complex II homolog; FRdABCD; menaquinol-1 fumarate reductase; QFR; quinol:fumarate reductase